WARS1 (Homo sapiens): relations recorded in HumanCyc
The pairs below are inferred automatically from reactions and complexes. Any citations are for those, not for the pair itself.

WARS1 catalyses a step that follows the step catalysed by SLC3A2; SLC7A5; SLC7A8.
WARS1 catalyses a step that precedes the step catalysed by AK1; AK2 [PMID 1373391, 1761529, 5484814, 6182143, 14660560]; AK3; AK4; AK5 [PMID 10215863]; AK7; AK8; AMPD1 [PMID 1373391, 1429593, 1761529, 9857047, 14660560]; AMPD2 [PMID 1373391, 1429593, 1761529, 7646062, 9857047, 14660560 and 1 more]; AMPD3 [PMID 1373391, 1429593, 1761529, 9857047, 14660560]; NT5C1A [PMID 8967393, 11133996]; NT5C1B [PMID 1373391, 1761529, 11690631, 12750059, 14660560]; NT5C2; NT5C3A; NT5E.